Reaction catalysed:
- (S)-4-hydroxymandelate + O2 = 4-hydroxyphenylglyoxylate + H2O2
Rhea reactions: (S)-4-hydroxymandelate + O2 = 4-hydroxyphenylglyoxylate + H2O2 (RHEA:41227)
Cofactors recorded on its proteins: FMN (1)
Pathways recorded on its proteins:
- Antibiotic biosynthesis; vancomycin biosynthesis (1)

Swiss-Prot proteins (1 in 1 organisms):
- Amycolatopsis orientalis (Nocardia orientalis): hmo (O52792)

This is EC 1.1.3.46, 4-hydroxymandelate oxidase.
Class: Oxidoreductases (EC 1.-.-.-) > Acting on the CH-OH group of donors (EC 1.1.-.-) > With oxygen as acceptor (EC 1.1.3.-)
Comments:
- The enzyme from the bacterium Amycolatopsis orientalis is involved in the biosynthesis of L-(4-hydroxyphenyl)glycine and L-(3,5-dihydroxyphenyl)glycine, two non-proteinogenic amino acids occurring in the vancomycin group of antibiotics.
